Lymphotoxin organizes contributions to host defense and metabolic illness from innate lymphoid cells
Lymphotoxin organizes contributions to host defense and metabolic illness from innate lymphoid cells. Vaibhav Upadhyay, et al. Cytokine Growth Factor Rev. ;25(2):227-233. PMC3999173, Figure 2

(A) Atherogenesis is influenced by the LT-pathway. T cells expressing LTα1β2 induce the expression of CXCL13 and CCL21 from medial smooth muscle cells in the initial phases of atherogenesis. As a result, tertiary lymphoid structure formation, which is characteristic of atherosclerotic plaques can occur through the LT-mediated cellular recruitment (B) Hepatic lipid homeostasis can be regulated by the LT-pathway. T-cells transgenically expressing LIGHT, a ligand for LTβR, down regulate hepatic lipase production and contribute to hyperlipidemia. (C) Weight gain and glucose intolerance are influenced by the LT-pathway. HFD induces agonism of the LT pathway (VU and YXF unpublished data). RORγt+ cells expressing LT induce production of IL-23. The IL-23 and IL-22 pathway results in antimicrobial peptide production, which changes the composition of the microbiome and contributes to host weight gain.

Candidate Homo sapiens genes, from OCR of the figure and alias matching: LTBR, LTA, CXCL13, CCL21, IL23R, AHR, MYD88
